Two-dimensional isobutyl acetate production pathways to improve carbon yield
Two-dimensional isobutyl acetate production pathways to improve carbon yield. Yohei Tashiro, et al. Nat Commun. 2015;6:7488. PMC4491173, F1

(a) IBA pathway from glucose and acetate. (b) Acetate-assimilating pathways from E. coli. Ace, acetate; acetyl-P, acetyl phosphate; AdhA, alcohol dehydrogenase from L. lactis; AlsS, acetolactate synthase from Bacillus subtilis; ATF1, alcohol-O-acetyl transferase from Saccharomyces cerevisiae; Glu, D-glucose; IBA; isobutyl acetate; IlvC, 2-hydroxy-3-ketol-acid reductoisomerase from E. coli; IlvD, dihydroxy-acid hydratase from E. coli; Kivd, 2-keto acid decarboxylase from Lactococcus lactis.

Candidate Homo sapiens genes, from OCR of the figure and alias matching: MFAP1, ACE, PTCRA, WDTC1, SLC27A1, ATF1
